Pathway figure: Involvement of GPR37 in processes related to the cellular response to infection with small ruminant lentiviruses/visna-medi virus in goats
Paper: Gene Expression Profile in Peripheral Blood Nuclear Cells of Small Ruminant Lentivirus-Seropositive and Seronegative Dairy Goats in Their First Lactation. Joanna Pławińska-Czarnak, et al. Animals (Basel). 2021 Apr;11(4):940. PMC8066113, F3
Candidate Homo sapiens genes, from OCR of the figure and alias matching: MAPK3, MAPK1, TGFB1, JUN

Caption: Involvement of GPR37 in processes related to the cellular response to infection with small ruminant lentiviruses/visna-medi virus in goats. Pink highlights downregulation; GPR37—G protein-coupled receptor 37; FOS-Fos proto-oncogene, (AP-1 transcription factor subunit) is a protein coding gene. These genes encode leucine zipper proteins that can dimerize with proteins of the JUN family, thereby forming the AP-1 transcription factor complex. The interaction between Fos and Jun targets the Tat visna virus and promotes its replication in monocytes and macrophages after their differentiation. Fos-Jun activation can influence the activation of many cellular genes; this could intensely affect cell and viral growth and thus play a role in the pathogenesis of the visna virus; TGFB1—TGFβ1 gene encodes a secreted ligand of the TGF-beta (transforming growth factor-beta) superfamily of proteins. This protein regulates cell proliferation, differentiation, and growth, and can modulate the expression and activation of other growth factors, including interferon gamma and tumor necrosis factor alpha []. IL1B-interleukin 1β; IL-10 interleukin 10; APOBEC3B—apolipoprotein B mRNA editing enzyme catalytic polypeptide-like 3. The antiviral APOBEC3 protein is packaged into the forming virions and limits replication by causing mutations in viral cDNA. PPIA (aliases CYPA, Cyclophilin A)—the PPIA gene encodes a member of the peptidyl-prolyl cis-trans isomerase (PPIase) family. In goat SRLV, Vif can exploit the host cellular PPIA protein as a co-factor for caprine APOBEC3 degradation. []; SMO (Smoothened). The SMO gene encodes a member of the Frizzled family of G protein-coupled receptors, which is connected with the hedgehog (Hh) signaling pathway. In humans, SMO inhibits infection by HIV-1 and limits the spread of HIV-1 infection by suppressing the formation of viral DNA [].
